PCLO, protein piccolo-like (Macaca mulatta)
===========================================

Lipid-related gene in the LIPID MAPS Proteome Database (LMP014492). Gene ID 708685.

Alternate names: protein piccolo-like; piccolo;
Map Location: chromosome:3